Alpha-ribazole biosynthesis in Salmonella typhimurium (strain LT2 / SGSC1412 / ATCC 700720)

Class: Nucleoside biosynthesis

Sub-pathway: alpha-ribazole from 5,6-dimethylbenzimidazole
Step 1 of 2: Nicotinate-nucleotide--dimethylbenzimidazole phosphoribosyltransferase, gene cobT (STM2016), UniProt Q05603, EC 2.4.2.21
  5,6-dimethylbenzimidazole + nicotinate beta-D-ribonucleotide = alpha-ribazole 5'-phosphate + nicotinate + H(+) [RHEA:11196] PMID:8206834
  Function: Catalyzes the synthesis of alpha-ribazole-5'-phosphate from nicotinate mononucleotide (NAMN) and 5,6-dimethylbenzimidazole (DMB) (PubMed:10587435, PubMed:11441022, PubMed:24121107, PubMed:8206834, Ref.7). Able to use a variety of other nucleotide bases as substrate to create alternative lower ligands for cobamide (PubMed:11441022, PubMed:24121107, Ref.7).
Step 2 of 2: Adenosylcobalamin/alpha-ribazole phosphatase, gene cobC (STM0643), UniProt P39701, EC 3.1.3.73
  adenosylcob(III)alamin 5'-phosphate + H2O = adenosylcob(III)alamin + phosphate [RHEA:30367] PMID:17209023, PMID:7929373
  alpha-ribazole 5'-phosphate + H2O = alpha-ribazole + phosphate [RHEA:24456] PMID:17209023, PMID:7929373
  Function: Catalyzes the conversion of adenosylcobalamin 5'-phosphate to adenosylcobalamin (vitamin B12); involved in the assembly of the nucleotide loop of cobalamin. Also catalyzes the hydrolysis of the phospho group from alpha-ribazole 5'-phosphate to form alpha-ribazole.
